Pathway figure: Key interconnected metabolic pathways and their relevance to mTORC1 activation
Paper: Metabolic Reprogramming of Non-Hodgkin's B-Cell Lymphomas and Potential Therapeutic Strategies. Jean-Ehrland Ricci, et al. Front Oncol. 2018;8:556. PMC6288288, Figure 2

Caption: Key interconnected metabolic pathways and their relevance to mTORC1 activation. Extrinsic (growth factors, amino acids, oxygen, glucose) and intrinsic (oncogene, energy levels) factors activate mTORC1 signaling, while tumor suppressors prevent its activation. In turn, mTORC1 enhances glycolysis, through HIF-1-dependent glycolytic program, the pentose phosphate pathway, and glutamine metabolism. mTORC1-dependent regulation of cell metabolism converges through an anabolic program resulting in increased nucleotides, protein and lipid synthesis while inhibiting autophagy. mTORC1, mTOR complex 1; PPP, pentose phosphate pathway; HIF-1, Hypoxia-Inducible Factor-1; LDH, lactate dehydrogenase; PDH, pyruvate dehydrogenase; PC, pyruvate carboxylase; IDH, isocitrate dehydrogenase; GDH, glutamate dehydrogenase; GLS, glutaminase; Ac-CoA, Acetyl-CoA; OAA, oxaloacetate; α-KG, α-ketoglutarate; G6P, glucose-6-phosphate; G3P, glyceraldehyde-3-phosphate; 3-PG, 3-phosphoglycerate; PEP, phosphoenolpyruvate; Ribose-5-P, Ribose-5-phosphate; ADP, adenosine diphosphate; ATP, adenosine 5′-triphosphate; NAD+, nicotinamide adenine dinucleotide; NADH, reduced form of NAD+; NADP+, nicotinamide adenine dinucleotide phosphate; NADPH, reduced form of NADP+.
